A biochemical reaction

[Equation]
alpha-Pinene + Reduced acceptor + Oxygen <=> Myrtenol + H2O + Acceptor

[Compounds]
  H2O (C00001, H2O)
  Oxygen (C00007, O2)
  Acceptor (C00028)
  Reduced acceptor (C00030)
  alpha-Pinene (C09880, C10H16)
  Myrtenol (C11938, C10H16O)

[Substrate-product pairs]
  alpha-Pinene / Myrtenol (RC00724)

[Pathways]
  Pinene, camphor and geraniol degradation (map00907)

The reaction described above: alpha-pinene dehydrogenase
KEGG reaction R06401

[Enzymes]
  (EC 1.14.-.-)

[Comment]
  unclear reaction
